C1y-C1y:C5x+*-*+O7x:C1x+O1a-C1x+O1a; C5x-C7x:C1y+*-*+O7x:C1x+O5x-C1x+O6a
KEGG reaction class RC00898 (atom-type changes at the reaction centre, the different atoms and the matched atoms)

## Substrate-product pairs
  2-Hydroxycyclohexan-1-one / 6-Hydroxyhexan-6-olide

## Reactions
  2-Hydroxycyclohexan-1-one + Oxygen + NADPH + H+ <=> 6-Hydroxyhexan-6-olide + NADP+ + H2O (R03281)

## Pathways
  Caprolactam degradation (rn00930)
